# Gng10
Organism: Mus musculus
Protein name: Guanine nucleotide-binding protein G(I)/G(S)/G(O) subunit gamma-10

Receptors in cell-cell communication lists:
Kcnj6 (G protein-activated inward rectifier potassium channel 2): listed by CellTalkDB; PMID 27074662